HAPSTR1: pathway-derived functional interactions
Reactome functional interaction network. Organism: Homo sapiens.

- HAPSTR1 is acted on by [expression control] TAF1.